# References for The Bacteriocin Immunity Protein (BIP) Family (TC 8.B.43)

Zhu, L., J. Zeng, and J. Wang. (2022). Structural Basis of the Immunity Mechanisms of Pediocin-like Bacteriocins. Appl. Environ. Microbiol. 88: e0048122.